Compound: Thien-2-ylacetonitrile
KEGG compound C03311

## Properties
* Formula: C6H5NS
* Exact mass: 123.0143
* Mol weight: 123.1756

## Cross-references
* PubChem: 6164
* ChEBI: 27382
* NIKKAJI: J25.372C
